Enzymatic machinery of protein lactylation
Lactylation enzymes in cancer: Mechanisms and novel therapeutic approaches (Review). Guiyang Tang, et al. Oncol Lett. 2026 Jun;31(6). PMC13088250, F2

Enzymatic machinery of protein lactylation. Lactylation is dynamically regulated by three classes of enzymes: writers (green boxes), which install lactyl groups; erasers (orange boxes), which remove lactylation; and readers (purple boxes), which recognize lactylated substrates to trigger downstream effects. Lactylation regulatory enzymes in cancer (including p300, AARS1/2 and HDACs) achieve precise and context-dependent control through multiple mechanisms, such as substrate competition between lactyl-CoA and acetyl-CoA, differential subcellular localization and crosstalk with metabolic and oncogenic signaling pathways. These coordinated layers of regulation govern both histone and non-histone lactylation, ultimately shaping tumor-associated outcomes illustrated in the lower panel, including proliferation, migration and invasion, metabolic reprogramming and therapy resistant. AARS1/2, alanyl-tRNA synthetase 1/2; HDACs, histone deacetylases; SIRT, sirtuins; La, lactate; KATs, lysine acetyltransferases; PDH, pyruvate dehydrogenase; NAA10, N-alpha-acetyltransferase 10; GTPSCS, succinyl-CoA synthetase (GTP-forming); MYSTs, MYST family of histone acetyltransferases; OXOPHOS, oxidative phosphorylation; PDC, pyruvate dehydrogenase complex; CPT2, carnitine palmitoyltransferase 2; KAT2A, lysine acetyltransferase 2A; KAT7, lysine acetyltransferase 7; Brg1, Brahma-related gene-1; TRIM33, tripartite motif-containing 33; DPF2, double PHD fingers 2; RRAS2, related RAS viral oncogene homolog 2; EMT, epithelial-mesenchymal transition; VCAM1, vascular cell adhesion molecule 1; EGR1, early growth response 1; NNMT, nicotinamide N-methyltransferase; ALDH3A1, aldehyde dehydrogenase 3 family member A1; CCND1, cyclin D1; GCLC, glutamate-cysteine ligase catalytic subunit; HR, homologous recombination; ASH2L, absent small and homeotic 2-like; YAP, Yes-associated protein; BLM, Bloom syndrome helicase; METTL3, methyltransferase-like 3; NHEJ, non-homologous end joining; XLF, XRCC4-like factor; AK2, adenylate kinase 2; PFKFB4, 6-phosphofructo-2-kinase/fructose-2,6-biphosphatase 4; PTBP1, polypyrimidine tract binding protein 1

Automatic matches of the figure's words to Homo sapiens gene names (unchecked): AARS1, SIRT3, SIRT2, SIRT1, ACSS2, HDAC3, HDAC2, HDAC1, NAA10, KAT2A, KAT7, KAT5, TRIM33, DPF2, KPNA4, AARS2, CPT2, PDC, RRAS2, EGR1, ALDH3A1, NNMT, MYC, CCND1, GCLC, RAD51, VEGFA, PFKFB4, ASH2L, BLM, METTL3, AK2
